Tyrosine metabolism in Corynebacterium striatum
Subsystem of iCstrKCNa01FB23 (BioModels MODEL2304270005), a genome-scale metabolic model of Corynebacterium striatum. It holds 7 reactions and 7 genes.

1. HPA monooxygenase, EC 1.14.14.9
   H+ + Nicotinamide adenine dinucleotide - reduced + O2 + 3 Hydroxyphenylacetic acid C8H8O3 → H2O + Nicotinamide adenine dinucleotide + 3-4-Dihydroxyphenylacetate  (cytosol)
   Genes: WP_086891376

2. 3 4 dihydroxyphenylacetate 2 3 dioxygenase, EC 1.13.11.15
   O2 + 3-4-Dihydroxyphenylacetate → H+ + 2-Hydroxy-5-carboxymethylmuconate-Semialdehyde  (cytosol)

3. 4 carboxy 2 hydroxymuconate 6 semialdehyde dehydrogenase, EC 1.2.1.60
   H2O + Nicotinamide adenine dinucleotide + 2-Hydroxy-5-carboxymethylmuconate-Semialdehyde → 2 H+ + Nicotinamide adenine dinucleotide - reduced + 5-Carboxymethyl-2-hydroxymuconate  (cytosol)
   Genes: WP_086890501

4. 5 carboxymethyl 2 hydroxymuconate delta isomerase, EC 5.3.3.10
   5-Carboxymethyl-2-hydroxymuconate → 5-Carboxy-2-oxohept-3-enedioate  (cytosol)

5. 4 hydroxyphenylacetate 3 monooxygenase nadh, EC 1.14.14.9
   H+ + Nicotinamide adenine dinucleotide - reduced + O2 + 4-Hydroxyphenylacetate → H2O + Nicotinamide adenine dinucleotide + 3-4-Dihydroxyphenylacetate  (cytosol)
   Genes: WP_086891376

6. Succinate-semialdehyde dehydrogenase (NAD), EC 1.2.1.24
   H2O + Nicotinamide adenine dinucleotide + Succinic semialdehyde → 2 H+ + Nicotinamide adenine dinucleotide - reduced + Succinate  (cytosol)
   Genes: WP_086890505 or WP_086890509 or WP_086891871 or (WP_086890337 and WP_086891667)

7. Succinate-semialdehyde dehydrogenase (NADP), EC 1.2.1.79
   H2O + Nicotinamide adenine dinucleotide phosphate + Succinic semialdehyde → 2 H+ + Nicotinamide adenine dinucleotide phosphate - reduced + Succinate  (cytosol)
   Genes: WP_086890337 or WP_086890505 or WP_086890509 or WP_086891667 or WP_086891871 or (WP_086890337 and WP_086891667)